S15 regulon
Streptococcus thermophilus CNRZ1066, RegPrecise 3

Biological process: Ribosome biogenesis
Regulator family: RF00114
Regulog: S15 - Streptococcaceae
Regulator type: RNA regulatory element
Size: 1 genes in 1 operons
Method: comparative genomics reconstruction; positions are relative to the first gene's start codon

Regulated operons:
- rpsO. Element: TCTTTCTTGGTTTTA... at -63 (score 26.2). Genes: rpsO (str0154): SSU ribosomal protein S15p (S13e).
